MNXR104821: Thymidine exchange

Reaction: thymidine [side 1] = thymidine [side 2]
Mass and charge balanced. Transport between compartments.
Compounds:
- thymidine (MNXM420; chebi:17748), C10H14N2O5, charge 0, SMILES CC1=CN([C@H]2C[C@H](O)[C@@H](CO)O2)C(=O)NC1=O

The same reaction in each source database:
- BiGG EX_thymd_e (Thymidine exchange): Thymidine C10H14N2O5 [model boundary] = Thymidine C10H14N2O5 [extracellular]
- BiGG THMDtex (Thymidine transport via diffusion (extracellular to periplasm)): Thymidine C10H14N2O5 [periplasm] = Thymidine C10H14N2O5 [extracellular]
- BiGG THYMDt1 (Thymd transport): Thymidine C10H14N2O5 [cytosol] = Thymidine C10H14N2O5 [extracellular]
- BiGG THYMDtl (Thymidine facilated transport from lysosome): Thymidine C10H14N2O5 [cytosol] = Thymidine C10H14N2O5 [lysosome]
- BiGG THYMDtm (Thymd transport): Thymidine C10H14N2O5 [mitochondrion] = Thymidine C10H14N2O5 [cytosol]
- Rhea 75363: thymidine(in) = thymidine(out)
- SABIO-RK 14418: Thymidine [inside] <=> Thymidine [outside]
- ModelSEED rxn09299 (thymidine transport via diffusion (extracellular to periplasm); EX_thymd_e; THMDtex; thymidine transport via diffusion): Thymidine [inside] = Thymidine [outside]
- ModelSEED rxn10916 (TRANS-RXNAVI-26458.ce.brachyexp.THYMIDINE_THYMIDINE; EX_thymd_e; thymidine transport via diffusion): Thymidine [outside] = Thymidine [inside]
- VMH THYMDt: Thymidine [extracellular] => Thymidine [cytosol]
- VMH THYMDt1: Thymidine [extracellular] => Thymidine [cytosol]
- VMH THYMDtex: Thymidine [extracellular] => Thymidine [periplasm]
- VMH THYMDtl: Thymidine [lysosome] => Thymidine [cytosol]
- VMH THYMDtm: Thymidine [cytosol] => Thymidine [mitochondrion]
- VMH THYMDtpp: Thymidine [periplasm] => Thymidine [cytosol]
- VMH THYMDtr2: Thymidine [cytosol] => Thymidine [extracellular]
- VMH THYMDtr2pp: Thymidine [cytosol] => Thymidine [periplasm]
